(S)-sulfolactate dehydrogenase
EC 1.1.1.310
Class: Oxidoreductases > Acting on the CH-OH group of donors > With NAD+ or NADP+ as acceptor
Systematic name: (2S)-sulfolactate:NAD+ oxidoreductase
Also called: (2S)-3-sulfolactate dehydrogenase; SlcC

## Reaction
* (2S)-3-sulfolactate + NAD+ = 3-sulfopyruvate + NADH + H+

## Reactions in KEGG
* (S)-3-Sulfolactate + NAD+ <=> 3-Sulfopyruvate + NADH + H+ (R05693)

## Substrates
* (2S)-3-sulfolactate; NAD+

## Products
* 3-sulfopyruvate; NADH; H+

## Pathways
* Cysteine and methionine metabolism (map00270)
* Metabolic pathways (map01100)

## Comment
* This enzyme, isolated from the bacterium Chromohalobacter salexigens DSM 3043, acts only on the (S)-enantiomer of 3-sulfolactate. Combined with EC 1.1.1.338, (2R)-3-sulfolactate dehydrogenase (NADP+), it provides a racemase system that converts (2S)-3-sulfolactate to (2R)-3-sulfolactate, which is degraded further by EC 4.4.1.24, (2R)-sulfolactate sulfo-lyase. The enzyme is specific for NAD+.

## Orthologs
* (S)-sulfolactate dehydrogenase (slcC, K16843)

## History
* EC 1.1.1.310 created 2011, modified 2013

## References
* Denger K and Cook AM. Racemase activity effected by two dehydrogenases in sulfolactate degradation by Chromohalobacter salexigens: purification of (S)-sulfolactate dehydrogenase. Microbiology 156:967-74 (2010) PMID:20007648
